Pathway: glyoxylate cycle
Organism: Glycine max (Soybean) (Glycine hispida)

Class: Carbohydrate metabolism

Sub-pathway: (S)-malate from isocitrate
Step 1 of 2: Isocitrate lyase 1, gene ICL1, UniProt P45456, EC 4.1.3.1
  D-threo-isocitrate = glyoxylate + succinate [RHEA:13245]
  Cofactors: Mg(2+)
  Location: Glyoxysome
  Function: Involved in storage lipid mobilization during the growth of higher plant seedling.
Step 1 of 2: Isocitrate lyase 2, gene ICL2, UniProt P45457, EC 4.1.3.1
  D-threo-isocitrate = glyoxylate + succinate [RHEA:13245]
  Cofactors: Mg(2+)
  Location: Glyoxysome
  Function: Involved in storage lipid mobilization during the growth of higher plant seedling.
  Evidence for the pathway: by similarity
Step 2 of 2: Malate synthase, glyoxysomal, UniProt P45458, EC 2.3.3.9
  glyoxylate + acetyl-CoA + H2O = (S)-malate + CoA + H(+) [RHEA:18181]
  Cofactors: Mg(2+)
  Location: Glyoxysome
